Left side:
- lipid A-core [lipid A-core(10−)] (inside): CHEBI:62004; formula C162H282N2O89P4, charge -10; SMILES CCCCCCCCCCCCCC(=O)O[C@H](CCCCCCCCCCC)CC(=O)O[C@@H]1[C@@H](NC(=O)C[C@@H](CCCCCCCCCCC)OC(=O)CCCCCCCCCCC)[C@H](OC[C@H]2O[C@H](OP(=O)([O-])[O-])[C@H](NC(=O)C[C@H](O)CCCCCCCCCCC)[C@@H](OC(=O)C[C@H](O)CCCCCCCCCCC)[C@@H]2O)O[C@H](CO[C@]2(C(=O)[O-])C[C@@H](O[C@]3(C(=O)[O-])C[C@@H](O)[C@@H](O)[C@@H]([C@H](O)CO)O3)[C@@H](O[C@H]3O[C@H]([C@@H](O)CO)[C@@H](OP(=O)([O-])[O-])[C@H](O[C@H]4O[C@H]([C@@H](O)CO[C@H]5O[C@H]([C@@H](O)CO)[C@@H](O)[C@H](O)[C@@H]5O)[C@@H](OP(=O)([O-])[O-])[C@H](O[C@H]5O[C@H](CO[C@H]6O[C@H](CO)[C@H](O)[C@H](O)[C@H]6O)[C@@H](O)[C@H](O[C@H]6O[C@H](CO)[C@@H](O)[C@H](O)[C@H]6O[C@H]6O[C@H](CO[C@H]7O[C@H]([C@@H](O)CO)[C@@H](O)[C@H](O)[C@@H]7O)[C@@H](O)[C@H](O)[C@H]6O)[C@H]5O)[C@@H]4O)[C@@H]3O)[C@@H]([C@H](O)CO)O2)[C@H]1OP(=O)([O-])[O-]
- ATP [ATP(4−)]: CHEBI:30616; formula C10H12N5O13P3, charge -4; SMILES Nc1ncnc2c1ncn2[C@@H]1O[C@H](COP(=O)([O-])OP(=O)([O-])OP(=O)([O-])[O-])[C@@H](O)[C@H]1O
- H2O [water]: CHEBI:15377; formula H2O, charge 0; SMILES O
Right side:
- lipid A-core [lipid A-core(10−)] (outside): CHEBI:62004; formula C162H282N2O89P4, charge -10; SMILES CCCCCCCCCCCCCC(=O)O[C@H](CCCCCCCCCCC)CC(=O)O[C@@H]1[C@@H](NC(=O)C[C@@H](CCCCCCCCCCC)OC(=O)CCCCCCCCCCC)[C@H](OC[C@H]2O[C@H](OP(=O)([O-])[O-])[C@H](NC(=O)C[C@H](O)CCCCCCCCCCC)[C@@H](OC(=O)C[C@H](O)CCCCCCCCCCC)[C@@H]2O)O[C@H](CO[C@]2(C(=O)[O-])C[C@@H](O[C@]3(C(=O)[O-])C[C@@H](O)[C@@H](O)[C@@H]([C@H](O)CO)O3)[C@@H](O[C@H]3O[C@H]([C@@H](O)CO)[C@@H](OP(=O)([O-])[O-])[C@H](O[C@H]4O[C@H]([C@@H](O)CO[C@H]5O[C@H]([C@@H](O)CO)[C@@H](O)[C@H](O)[C@@H]5O)[C@@H](OP(=O)([O-])[O-])[C@H](O[C@H]5O[C@H](CO[C@H]6O[C@H](CO)[C@H](O)[C@H](O)[C@H]6O)[C@@H](O)[C@H](O[C@H]6O[C@H](CO)[C@@H](O)[C@H](O)[C@H]6O[C@H]6O[C@H](CO[C@H]7O[C@H]([C@@H](O)CO)[C@@H](O)[C@H](O)[C@@H]7O)[C@@H](O)[C@H](O)[C@H]6O)[C@H]5O)[C@@H]4O)[C@@H]3O)[C@@H]([C@H](O)CO)O2)[C@H]1OP(=O)([O-])[O-]
- ADP [ADP(3−)]: CHEBI:456216; formula C10H12N5O10P2, charge -3; SMILES Nc1ncnc2c1ncn2[C@@H]1O[C@H](COP(=O)([O-])OP(=O)([O-])[O-])[C@@H](O)[C@H]1O
- phosphate [hydrogenphosphate]: CHEBI:43474; formula HO4P, charge -2; SMILES O=P([O-])([O-])O
- H(+) [hydron]: CHEBI:15378; formula H, charge 1; SMILES [H+]
Reaction SMILES (left to right): [H][C@]1([C@H](O)CO)O[C@@](O[C@@H]2C[C@](OC[C@H]3O[C@@H](OC[C@H]4O[C@H](OP(=O)([O-])[O-])[C@H](NC(=O)C[C@H](O)CCCCCCCCCCC)[C@@H](OC(=O)C[C@H](O)CCCCCCCCCCC)[C@@H]4O)[C@H](NC(=O)C[C@@H](CCCCCCCCCCC)OC(=O)CCCCCCCCCCC)[C@@H](OC(=O)C[C@@H](CCCCCCCCCCC)OC(=O)CCCCCCCCCCCCC)[C@@H]3OP(=O)([O-])[O-])(C(=O)[O-])O[C@]([H])([C@H](O)CO)[C@@H]2O[C@H]2O[C@H]([C@@H](O)CO)[C@@H](OP(=O)([O-])[O-])[C@H](O[C@H]3O[C@H]([C@@H](O)CO[C@H]4O[C@H]([C@@H](O)CO)[C@@H](O)[C@H](O)[C@@H]4O)[C@@H](OP(=O)([O-])[O-])[C@H](O[C@H]4O[C@H](CO[C@H]5O[C@H](CO)[C@H](O)[C@H](O)[C@H]5O)[C@@H](O)[C@H](O[C@H]5O[C@H](CO)[C@@H](O)[C@H](O)[C@H]5O[C@H]5O[C@H](CO[C@H]6O[C@H]([C@@H](O)CO)[C@@H](O)[C@H](O)[C@@H]6O)[C@@H](O)[C@H](O)[C@H]5O)[C@H]4O)[C@@H]3O)[C@@H]2O)(C(=O)[O-])C[C@@H](O)[C@H]1O.NC1=NC=NC2=C1N=CN2[C@@H]1O[C@H](COP(=O)([O-])OP(=O)([O-])OP(=O)([O-])[O-])[C@@H](O)[C@H]1O.[H]O[H]>>[H][C@]1([C@H](O)CO)O[C@@](O[C@@H]2C[C@](OC[C@H]3O[C@@H](OC[C@H]4O[C@H](OP(=O)([O-])[O-])[C@H](NC(=O)C[C@H](O)CCCCCCCCCCC)[C@@H](OC(=O)C[C@H](O)CCCCCCCCCCC)[C@@H]4O)[C@H](NC(=O)C[C@@H](CCCCCCCCCCC)OC(=O)CCCCCCCCCCC)[C@@H](OC(=O)C[C@@H](CCCCCCCCCCC)OC(=O)CCCCCCCCCCCCC)[C@@H]3OP(=O)([O-])[O-])(C(=O)[O-])O[C@]([H])([C@H](O)CO)[C@@H]2O[C@H]2O[C@H]([C@@H](O)CO)[C@@H](OP(=O)([O-])[O-])[C@H](O[C@H]3O[C@H]([C@@H](O)CO[C@H]4O[C@H]([C@@H](O)CO)[C@@H](O)[C@H](O)[C@@H]4O)[C@@H](OP(=O)([O-])[O-])[C@H](O[C@H]4O[C@H](CO[C@H]5O[C@H](CO)[C@H](O)[C@H](O)[C@H]5O)[C@@H](O)[C@H](O[C@H]5O[C@H](CO)[C@@H](O)[C@H](O)[C@H]5O[C@H]5O[C@H](CO[C@H]6O[C@H]([C@@H](O)CO)[C@@H](O)[C@H](O)[C@@H]6O)[C@@H](O)[C@H](O)[C@H]5O)[C@H]4O)[C@@H]3O)[C@@H]2O)(C(=O)[O-])C[C@@H](O)[C@H]1O.NC1=NC=NC2=C1N=CN2[C@@H]1O[C@H](COP(=O)([O-])OP(=O)([O-])[O-])[C@@H](O)[C@H]1O.O=P([O-])([O-])O.[H+]
Status: approved, transport across a membrane, chemically balanced.

Literature: PMID:19416651, PMID:17362200

These participants make up RHEA:35255: lipid A-core(in) + ATP + H2O = lipid A-core(out) + ADP + phosphate + H(+)
